Reaction class: C8x-C8y:*-O1a:C8x+O2x-C8x+O2x
KEGG reaction class RC01856 (atom-type changes at the reaction centre, the different atoms and the matched atoms)

## Substrate-product pairs
  2-Furoyl-CoA / S-(5-Hydroxy-2-furoyl)-CoA

## Reactions
  2-Furoyl-CoA + Acceptor + H2O <=> S-(5-Hydroxy-2-furoyl)-CoA + Reduced acceptor (R02987)
